Organisms with evidence: Pseudomonas, Ricinus communis
Source: MetaCyc

Steps:
1. 2 H2O + ricinine => ammonium + 3-carboxy-4-methoxy-N-methyl-2-pyridone (EC 3.5.5.2)
   enzyme: ricinine nitrilase, gene not recorded

Pathway name: ricinine degradation

Identifier: PWY-6923
Pathway class: Alkaloid Biosynthesis
Expected taxonomic range: Eukaryota; Bacteria
Expected taxonomic range: Eukaryota; Bacteria
References: PMID 14916779, 14365610, 10764909, 10418776, 1041877, 14165547, 5792659, 22708684, 5829600, 16657095, 16658229

Summary:
Ricinine is a cyano-pyridone alkaloid produced by some plants. It was first identified in the leaves and the pericarp of the fruits of the toxic plant castor bean (Ricinus communis) [PMID 14916779, 14365610, 1041877] (hence the name), but it is also produced by other plants including Aparisthmium cordatum [PMID 22708684], Jatropha gossypiifolia, Piper nigrum, Nicotiana tabacum and other plant species belonging to the Solanaceae family [Bullangpoti11].

In low doses ricinine acts as a central nervous system stimulant, and in higher doses it is lethal. The therapeutic index of ricinine is of the order of 200 [PMID 14165547, 10764909, 10418776].

Ricinine should not be confused with ricin, a toxic protein that is also produced by Ricinus communis, and is found in the seeds.

Degradation of ricinine in the living plant has been known for a long time [PMID 16657095]. Experiments in castor bean plants have shown that ricinine concentration decreases in the leaves upon aging when grown in nitrogen depleted soil. Despite the fact that the degradation of ricinine in the plant has been under investigation for several decades, it is still not well understood. Ricinine is rapidly utilized by castor cotyledons grown in the dark and degradation of ricinine in cell-free system of young castor plants has been demonstrated [PMID 5829600]. However, no enzymes have been isolated.

This pathway describes the bacterial hydrolysis of ricinine, as described in several bacterial strains of Pseudomonads [PMID 16658229, 5792659].
